# lisaftoclax
Type: synthetic organic, approved drug

Targets:
BCL2 apoptosis regulator [BCL2] (antagonist; pKi 10.0; human; PMID 32093809)
Bcl-2-like 1 [BCL2L1] (antagonist; pKi 9.3; human; PMID 32093809)